Reaction: cis-aconitate (MNXM1092518) [side 1] + citrate (MNXM1107752) [side 2] = cis-aconitate (MNXM1092518) [side 2] + citrate (MNXM1107752) [side 1]
Mass and charge balanced. Transport between compartments.
Compounds:
- cis-aconitate (MNXM1092518; chebi:16383), C6H3O6, charge -3, SMILES O=C([O-])/C=C(/CC(=O)[O-])C(=O)[O-]
- citrate (MNXM1107752; chebi:16947), C6H5O7, charge -3, SMILES O=C([O-])CC(O)(CC(=O)[O-])C(=O)[O-]

The same reaction in each source database:
- BiGG: Citrate [cytosol] + Cis-aconitate(3-); (1Z)-prop-1-ene-1,2,3-tricarboxylat [mitochondrion] = Citrate [mitochondrion] + Cis-aconitate(3-); (1Z)-prop-1-ene-1,2,3-tricarboxylat [cytosol]
- Rhea: cis-aconitate(in) + citrate(out) = cis-aconitate(out) + citrate(in)
- VMH: Citrate [mitochondrion] + cis-aconitate(3-) [cytosol] => Citrate [cytosol] + cis-aconitate(3-) [mitochondrion]

Names: Mitochondrial Carrier (MC)
EC numbers: 2.A.29.7.2
Source identifiers: BiGG r2371, Rhea 72475, VMH r2371
MetaNetX MNXR106253
